Reaction: D-4-hydroxyphenylglycine:2-oxoglutarate aminotransferase
KEGG reaction R04234

## Equation
D-4-Hydroxyphenylglycine + 2-Oxoglutarate <=> 4-Hydroxyphenylglyoxylate + L-Glutamate

## Compounds
  L-Glutamate (C00025, C5H9NO4)
  2-Oxoglutarate (C00026, C5H6O5)
  D-4-Hydroxyphenylglycine (C03493, C8H9NO3)
  4-Hydroxyphenylglyoxylate (C03590, C8H6O4)

## Substrate-product pairs
  L-Glutamate / 2-Oxoglutarate (RC00006)
  D-4-Hydroxyphenylglycine / 4-Hydroxyphenylglyoxylate (RC01104)

## Enzymes
  D-4-hydroxyphenylglycine transaminase (EC 2.6.1.72)

## Cross-references
  RHEA: 15592
